Organism: Fusarium sp. NRRL 13405
Core enzymes: TC (Tri5)

Genes, in cluster order
- TRI4 (ACZ51406.1): cytochrome P450 monooxygenase Tri4
- TRI6 (ACZ51407.1): transcription factor Tri6
- Zn (ACZ51408.1): transcription factor Zn
- TRI5 (ACZ51409.1): terpene synthase Tri5
- TRI10 (ACZ51410.1): transcription factor Tri10
- TRI9 (ACZ51411.1): hypothetical protein Tri9
- TRI1 (ACZ51412.1): cytochrome P450 monooxygenase Tri1
- TRI11 (ACZ51413.1): cytochrome P450 monooxygenase Tri11
- TRI13 (ACZ51414.1): cytochrome P450 monooxygenase Tri13
- TRI14 (ACZ51415.1): hypothetical protein Tri14
- TRI101 (ACZ51416.1): acetyltransferase Tri101
- TRI3 (ACZ51417.1): acetyltransferase Tri3
- TRI7 (ACZ51418.1): acetyltransferase Tri7
- TRI8 (ACZ51419.1): esterase Tri8

References: PMID 19843228, doi:10.1111/j.1365-2958.2009.06927.x

The cluster makes trichothecene (FunBGCs FBGC00046).